Target: CHRNA7
Organism: Homo sapiens
Identifier: complex of P36544

Regulation collected from pathway and interaction resources:
Signalling regulators without a cited paper, each acts on CHRNA7: CHAT+SLC10A4, CHAT+SLC18A3, CHAT+SLC5A7 [CellPhoneDB]

Intercellular roles and location: cell surface, extracellular, ion channel, plasma membrane, receptor, transmembrane, transporter
NetPath pathways: Wnt